# prostaglandin E2
Type: small molecule
Organism: Homo sapiens
Identifier: CHEBI:15551

Targets:
prostaglandin E2 (small molecule) up-regulates AKT1 by chemical activation. PMID 16293724
prostaglandin E2 (small molecule) up-regulates GNG12 by chemical activation. PMID 16293724
prostaglandin E2 (small molecule) up-regulates PTGER2 by chemical activation. PMID 15299086
prostaglandin E2 (small molecule) up-regulates PTGER3 by chemical activation. PMID 15299086
prostaglandin E2 (small molecule) up-regulates PTGER4 by chemical activation. PMID 15299086